Glycerophospholipid metabolism in Acidovorax ebreus (strain TPSY) (Diaphorobacter sp. (strain TPSY))

Class: Membrane lipid metabolism

Member: Glycerol-3-phosphate dehydrogenase [NAD(P)+], gene gpsA (Dtpsy_2824), UniProt B9MEY8, EC 1.1.1.94
  dihydroxyacetone phosphate + NADH + H(+) => sn-glycerol 3-phosphate + NAD(+) [RHEA:11092]
  dihydroxyacetone phosphate + NADPH + H(+) => sn-glycerol 3-phosphate + NADP(+) [RHEA:11096]
  Location: Cytoplasm
  Evidence for the pathway: by sequence model
